The pathway of Phe biosynthesis
The Biosynthetic Pathways for Shikimate and Aromatic Amino Acids in Arabidopsis thaliana. Vered Tzin, et al. Arabidopsis Book. 2010;8:e0132. PMC3244902, F4

The pathway of Phe biosynthesis. Enzymes involved in the biosynthesis of Phe. N.D. not detected in Arabidopsis plants.
